Reaction: GTP + tRNA <-> Diphosphate + Guanylated tRNA (U8) (SABIO-RK)

Escherichia coli: tRNA sulfurtransferase (EC 2.8.1.4), thiI (P77718). Source: Direct evidence that ThiI is an ATP pyrophosphatase for the adenylation of uridine in 4-thiouridine biosynthesis (PMID 18604845).
  - GTP + tRNA => Diphosphate + Guanylated tRNA (U8); rate law Michaelis-Menten; recombinant; pH 7.5, 22 °C; Vmax 2.15e-08 ± 1.167e-09 mol s^-1 g^-1, kcat/Km(GTP) 113 M^-1 s^-1, Km(GTP) 0.00084 ± 0.00016 M, concentration(unknown compound) 4.4e-06 M, kcat 0.095 s^-1, concentration(tRNA) 2.5e-06 M